Caption: CD44 interacts with the ERM family which connects CD44 to the actin synthesis at the invadopodia. The diagram is based on references [,,,,,,].
Paper: Targeting the Stromal Pro-Tumoral Hyaluronan-CD44 Pathway in Pancreatic Cancer. Tomas Koltai, et al. Int J Mol Sci. 2021 Apr;22(8):3953. PMC8069142, F6
Pathway figure: CD44 interacts with the ERM family which connects CD44 to the actin synthesis at the invadopodia
